MNXR172538: phosphinothricin acetyltransferase

Reaction: N-Acetyl-bialaphos (MNXM1099990) + CoA (MNXM727276) = acetyl-CoA (MNXM1104266) + bilanafos (MNXM5892)
Not balanced or not checked.
Compounds:
- N-Acetyl-bialaphos (MNXM1099990; sabiorkM:30568)
- CoA (MNXM727276; chebi:57287), C21H32N7O16P3S, charge -4, SMILES CC(C)(COP(=O)([O-])OP(=O)([O-])OC[C@H]1O[C@@H](N2C=NC3=C2N=CN=C3N)[C@H](O)[C@@H]1OP(=O)([O-])[O-])[C@@H](O)C(=O)NCCC(=O)NCCS
- acetyl-CoA (MNXM1104266; chebi:57288), C23H34N7O17P3S, charge -4, SMILES CC(=O)SCCNC(=O)CCNC(=O)[C@H](O)C(C)(C)COP(=O)([O-])OP(=O)([O-])OC[C@H]1O[C@@H](N2C=NC3=C2N=CN=C3N)[C@H](O)[C@@H]1OP(=O)([O-])[O-]
- bilanafos (MNXM5892; chebi:3088), C11H22N3O6P, charge 0, SMILES C[C@H](NC(=O)[C@H](C)NC(=O)[C@@H](N)CCP(C)(=O)O)C(=O)O
EC numbers: 2.3.1.183 (phosphinothricin acetyltransferase)

The same reaction in each source database:
- SABIO-RK 14704: Acetyl-CoA + Bialaphos = Coenzyme A + N-Acetyl-bialaphos
